Organism: Bacteroides fragilis NCTC 9343
Source: RegPrecise 3
Regulator type: Transcription factor
Regulation mode: activator
Size: 2 genes in 2 operons
Method: comparative genomics reconstruction; positions are relative to the first gene's start codon

Regulated operons:
- hcp. Site: TTGTAACATTGGTTACAG at -88 (score 6). Genes: hcp (BF2204): Hydroxylamine reductase (EC 1.7.-.-).
- dnrN. Site: CTGTAACATTGGTTACAA at -64 (score 6). Genes: dnrN (BF3316): Nitric oxide-dependent regulator DnrN or NorA.

Regulon: HcpR regulon
Biological process: Nitrosative stress response
Effector: Nitric oxide
Regulator family: CRP
Regulator locus tag: BF2205
Regulog: HcpR - Bacteroidaceae
